CCP110: pathway-derived functional interactions
Reactome functional interaction network. Organism: Homo sapiens.

CCP110 is acted on by [catalysis, same complex, shared input] PLK1.
CCP110 is functionally linked, without direction, to [same complex, shared input] AJUBA, BORA, C2CD3, CEP164, CEP83, CEP89, FBF1, HMMR, MARK4, MZT1, MZT2A, MZT2B, NEDD1, NME7, NUMA1, SCLT1, TPX2, TTBK2, TUBG1, TUBG2, TUBGCP2, TUBGCP3, TUBGCP4, TUBGCP5, TUBGCP6.
CCP110 is functionally linked, without direction, to [same complex] ACTR1A, AKAP9, ALMS1, AURKA, CDK1, CDK5RAP2, CEP131, CEP135, CEP152, CEP162, CEP192, CEP250, CEP290, CEP41, CEP43, CEP57, CEP63, CEP70, CEP72, CEP76, CEP78, CEP97, CETN2, CKAP5, CLASP1, CNTRL, CPAP, CSNK1D, CSNK1E, DCTN1, DCTN2, DCTN3, DYNC1H1, DYNC1I2, DYNLL1, HAUS1, HAUS2, HAUS3, HAUS4, HAUS5, HAUS6, HAUS7, HAUS8, HSP90AA1, IQCB1, KIF24, MAPRE1, NDE1, NEK2, NINL, ODF2, OFD1, PAFAH1B1, PCM1, PCNT, PLK4, PPP2R1A, PRKACA, PRKAR2B, SDCCAG8, SFI1, SSNA1, TUBA1A, TUBA4A, TUBB, TUBB4A, TUBB4B, USP33, YWHAE, YWHAG.